Pathway figure: ACE2 in the second act of COVID‐19 syndrome: Peptide dysregulation and possible correction with oestrogen
Paper: ACE2 in the second act of COVID‐19 syndrome: Peptide dysregulation and possible correction with oestrogen. Limei Zhang, et al. J Neuroendocrinol. 2021 Feb;33(2):e12935. PMC7995212, F2
Text mining of the figure suggests these Homo sapiens genes: ACE2, ACE, IK
Text mining of the figure suggests these Mus musculus genes: Ace2, Ace, Ik

Caption: Hypothetical consequences of the marked down‐regulation of angiotensin‐converting enzyme 2 (ACE2) (symbolised by attenuated ) as a consequence of severe acute respiratory syndrome coronavirus 2 (SARS‐CoV‐2) (symbolised by ) to potentiate the aggressive branch and weaken the protective branches of the renin‐angiotensin‐aldosterone system (RAAS), represented by reddish and blueish objects, respectively. The down‐regulated metabolites and physiological functions are represented by grey objects, which drive toward increased vasoconstriction, inflammatory responses, cytokine storm, oxidative stress and intussusceptive angiogenesis, as well as the sustained activation of hypothalamic vasopressin magnocellular neurosecretory neurones (MNNs). The propposed mechanism is through potentiated angiotensin II (1‐8) to angiotensin III (2‐8), binding to angiotensin receptor 1 (AT1R) and angiotensin receptor 2 (AT2R) of MNN and by promoting aldosterone secretion via the AT1R pathway in the cortical adrenal gland, causing water retention, hyponatraemia and hypokalaemia by potassium diuresis. Also, the hypothetical consequences of biased protein Gi signalling by the loss of apelin metabolites, causing receptor desensitisation and internalisation of the apelin receptor (APJ) by parental apelin peptides are depicted. APA, aminopeptidase A; MasR, Mas receptor
